Possible Homo sapiens genes, matched automatically to the figure's text: TLR4, MYD88, MROS, NLRP3, SYK, ICAM1, VCAM1
Possible Mus musculus genes, matched automatically to the figure's text: Tlr4, Myd88, Nlrp3, Syk, Vcam1

Caption: Molecular mechanisms underlying heme- and iron-driven EC and macrophage activation. NHBH and NTBI mediate the proinflammatory activation of ECs and macrophages by producing ROS and activating the TLR4/MyD88/MAPK/ERK/NFkB and inflammasome signaling pathways. Heme and iron induce ROS generation non-enzymatically, through the Fenton reaction and by converting organic hydroperoxides into free radicals, and enzymatically, through the activation of the p-Syk/PKC/NOX pathway. TLR4 activation by heme/iron promotes MAPKs and NFkB activation, which in turn induce the transcription of inflammation-related genes, including inflammatory cytokines and chemokines (e.g., IL-6, TNFα, IL-1β, IL-8) and adhesion molecules (e.g., E-selectin, P-selectin, ICAM-1, VCAM-1). Although heme and iron trigger ROS formation independently of TLR4 activation, ROS production is required for full MAPK activation and cytokine induction, suggesting a synergistic action of the two pathways. By inducing ROS, heme and iron also contribute to NLRP3/inflammasome activation, leading to the maturation of pro-IL1β to IL1β via caspase-1-mediated cleavage. TLR4 inhibitors and antioxidants by blocking the major heme/iron-induced pathways, and chelators (transferrin, deferoxamine, deferasirox, deferiprone, hemopexin) by scavenging heme/iron prevent the activation of ECs and macrophages in conditions where free heme and iron are elevated. ERK, extracellular-signal-regulated kinase; ICAM-1, intercellular adhesion molecule 1; IL, interleukin; MAPK, mitogen-activated protein kinase; MyD88, myeloid differentiation primary response 88; NFkB, nuclear factor kappa-light-chain-enhancer of activated B cells; NHBH, nonhemopexin-bound iron; NLRP3, NLR Family Pyrin Domain Containing 3; NOX, NADPH oxidase; PKC, protein kinase C; p-Syk = phosphorylated spleen tironase kinase; ROS, reactive oxygen species; TLR4, toll-like receptor 4; TNFα, tumor necrosis factor alpha; VCAM-1, vascular adhesion molecule 1. Color images are available online.
Paper: Non-Transferrin-Bound Iron in the Spotlight: Novel Mechanistic Insights into the Vasculotoxic and Atherosclerotic Effect of Iron. Francesca Vinchi. Antioxid Redox Signal.  August 20, 2021;35(6):387-414. PMC8328045, F3
Pathway figure: Non-Transferrin-Bound Iron in the Spotlight: Novel Mechanistic Insights into the Vasculotoxic and Atherosclerotic Effect of Iron
